A human gene variant entry

Variations
* mutations; OmimVar: 606530

Networks
* Bile acid biosynthesis (nt06022)

Diseases
* Cerebrotendinous xanthomatosis (H00151)

The variant described above: CYP27A1 deficiency
KEGG variant 1593v1, Homo sapiens
Type: Loss of function
Gene: CYP27A1  sterol 26-hydroxylase, mitochondrial precursor

References
* Leitersdorf E et al. Frameshift and splice-junction mutations in the sterol 27-hydroxylase gene cause cerebrotendinous xanthomatosis in Jews or Moroccan origin. J Clin Invest 91:2488-96 (1993) PMID:8514861
